Target: CD180
Organism: Homo sapiens
Identifier: Q99467
Protein name: CD180 antigen

Regulation collected from pathway and interaction resources:
LY86 (Lymphocyte antigen 86) acts on CD180 [BioGRID, DIP, EMBRACE, Fantom5, HINT, HPRD, InnateDB, Ramilowski2015, STRING, connectomeDB2020, iTALK; PMID 9686597, 9763566, 21857663, 21959264, 969]
E2F4 (Transcription factor E2F4) regulates transcription of CD180 [HTRIdb; PMID 17531812]
FOXP3 (Forkhead box protein P3) regulates transcription of CD180 [HTRIdb; PMID 20554955]
hsa-miR-383-3p targets the mRNA of CD180 [miRTarBase; PMID 33219747]

Intercellular roles and location: cell surface, ecm, extracellular, intracellular, plasma membrane, plasma membrane transmembrane, receptor, transmembrane, transmembrane predicted